Organisms with evidence: Arabidopsis thaliana, Brassica oleracea
Source: PlantCyc 17.0

Reaction steps:
1. ATP + 5-phospho-α-D-ribose 1-pyrophosphate <=> 1-(5-phospho-β-D-ribosyl)-ATP + pyrophosphate (EC 2.4.2.17)
   enzyme: ATP-phosphoribosyl  transferase [Arabidopsis thaliana], encoded by AtATP-PRT2 (AT1G09795); evidence: PMID 10712555. Note: The Arabidopsis genome has two genes encoding ATP-phosphoribosyl transferase, the enzyme catalyzing the first step in histidine biosynthesis. Protein sequences of both genes have a chloroplast transit signal peptide.
   enzyme: ATP-phosphoribosyl transferase [Arabidopsis thaliana], encoded by AtATP-PRT1 (AT1G58080); evidence: PMID 10712555. Note: The Arabidopsis genome has two genes encoding ATP-phosphoribosyl transferase, the enzyme catalyzing the first step in histidine biosynthesis. Protein sequences of both genes have a chloroplast transit signal peptide.
2. 1-(5-phospho-β-D-ribosyl)-ATP + H2O => 1-(5-phospho-β-D-ribosyl)-AMP + pyrophosphate + H+ (EC 3.6.1.31)
   enzyme: phosphoribosyl-ATP pyrophosphohydrolase [Arabidopsis thaliana], encoded by AT1G31860; evidence: PMID 9733547. Note: The Arabidopsis genome has a single copy gene that encodes a bifunctional enzyme catalyzing the second and the third step of histidine biosynthesis. Complementation experiments with the N- and C-terminal domains separately demonstrated that they are responsible for the phosphoribosyl-AMP cyclohydrolase and phosphoribosyl-ATP pyrophosphohydrolase activities, respectively. The protein sequence has an N-terminal chloroplast transit signal peptide.
3. 1-(5-phospho-β-D-ribosyl)-AMP + H2O => 1-(5-phospho-β-D-ribosyl)-5-[(5-phosphoribosylamino)methylideneamino]imidazole-4-carboxamide (EC 3.5.4.19)
   enzyme: phosphoribosyl-AMP cyclohydrolase [Arabidopsis thaliana], encoded by AT1G31860; evidence: PMID 9733547. Note: The Arabidopsis genome has a single copy gene that encodes a bifunctional enzyme catalyzing the second and the third step of histidine biosynthesis. Complementation experiments with the N- and C-terminal domains separately demonstrated that they are responsible for the phosphoribosyl-AMP cyclohydrolase and phosphoribosyl-ATP pyrophosphohydrolase activities, respectively. The protein sequence has an N-terminal chloroplast transit signal peptide.
4. 1-(5-phospho-β-D-ribosyl)-5-[(5-phosphoribosylamino)methylideneamino]imidazole-4-carboxamide => phosphoribulosylformimino-AICAR-phosphate (EC 5.3.1.16)
   enzyme: phosphoribosyl-formimino-5-aminoimidazole-4-carboxamide ribonucleotide isomerase [Arabidopsis thaliana], encoded by AT2G36230; evidence: PMID 9747713. Note: BBM II isomerase is encoded by a single copy gene in Arabidopsis. The protein sequence has an N-terminal chloroplast transit peptide.
5. phosphoribulosylformimino-AICAR-phosphate + L-glutamine => H+ + L-glutamate + D-erythro-1-(imidazol-4-yl)-glycerol 3-phosphate + 5-amino-1-(5-phospho-D-ribosyl)imidazole-4-carboxamide (EC 4.3.2.10)
   enzyme: imidazoleglycerolphosphate synthase [Arabidopsis thaliana], encoded by AT4G26900; evidence: PMID 9654139. Note: The conversion of BBM III to imidazole glycerol phosphate and AICAR in histidine biosynthesis requires two catalytic functions, including a transfer of an amide from glutamine followed by a cyclization reaction. In prokaryotes, these two catalytic activities are encoded by two genes whose proteins form a complex. In yeast and plants, this conversion is catalyzed by a bifunctional enzyme. Like yeast, the N-terminal and the C-terminal domains of the Arabidopsis enzyme are responsible for the glutamine amidotransferase and the cyclase activities, respectively. The Arabidopsis protein sequence has a chloroplast transit signal peptide. The enzyme is encoded by a single copy gene in Arabidopsis.
6. D-erythro-1-(imidazol-4-yl)-glycerol 3-phosphate => 3-(imidazol-4-yl)-2-oxopropyl phosphate + H2O (EC 4.2.1.19)
   enzyme: imidazoleglycerolphosphate dehydratase [Arabidopsis thaliana], encoded by HISN5A (AT3G22425); evidence: PMID 8066131. Note: Like the yeast enzyme, the Arabidopsis imidazoleglycerolphosphate dehydrogenase is a monofunctional enzyme lacking the histidinol phosphatase activity present in the E. coli protein. The Arabidopsis protein sequence has a chloroplast transit signal peptide. Southern blot indicates there are two genes in Arabidopsis coding for the enzyme.
7. 3-(imidazol-4-yl)-2-oxopropyl phosphate + L-glutamate <=> L-histidinol phosphate + 2-oxoglutarate (EC 2.6.1.9)
   enzyme: histidinol-phosphate transaminase [Arabidopsis thaliana], encoded by HISN6A (AT5G10330)
8. L-histidinol phosphate + H2O => histidinol + phosphate (EC 3.1.3.15)
   enzyme: histidinol-phosphate phosphatase [Arabidopsis thaliana], encoded by HISN7 (AT4G39120); located in chloroplast; evidence: PMID 19339506, 20023146. Note: HISN7/IMPL2 encodes a mulitfunctional enzyme that is involved in histidine biosynthesis. Its ability to dephosphorylate histidinol-phosphaste was demonstrated through functional complementation of a Streptomyces coelicolor hisN mutant. A conserved glycine residue, Gly195, is required for this activity. In addition, loss of this gene caused embryonic lethality in homozygous mutants that could be partially overcome through exogenous supplementation of histidine indicating that no other genes are functionally redundant with HISN7/IMPL2, at least in the developing embryo. Recombinant HISN7/IMPL2 protein has also been shown to accept L-galactose 1-phosphate, D-myo-inositol 3-phosphate and D-myo-inositol 1-phosphate as good substrates for desphosphorylation. However, an in vivo role for HISN7/IMPL2 in myo-inositol and ascorbate metabolism has not yet been demonstrated. Expression studies show that this gene is expressed throughout the plant across multiple developmental stages. The lowest level of expression is reported in the pollen. A similar expression pattern has been observed for other genes in the histidine biosynthetic pathway. In addition, like other participants in the pathway, this enzyme is localized in the chloroplast.
9. histidinol + NAD+ <=> H+ + histidinal + NADH (EC 1.1.1.23)
   enzyme: histidinol dehydrogenase [Brassica oleracea], encoded by G-9705; activated by Mn2+; inhibited by Mg2+, Zn2+, Cu2+, Ca2+; evidence: PMID 1989490. Note: The enzyme was purified to homogeneity from cabbage. Like the E. coli enzyme, but dislike the yeast enzyme, the plant enzyme is a monofunctional enzyme.
10. histidinal + NAD+ + H2O => 2 H+ + L-histidine + NADH (EC 1.1.1.23)
   enzyme: histidinal dehydrogenase [Brassica oleracea], encoded by G-9705; evidence: PMID 1989490. Note: The enzyme was purified to homogeneity from cabbage. Like the E. coli enzyme, but dislike the yeast enzyme, the plant enzyme is a monofunctional enzyme.

Genes (9): AtATP-PRT2, AtATP-PRT1, AT1G31860, AT2G36230, AT4G26900, HISN5A, HISN6A, HISN7, G-9705

The pathway described above is: L-histidine biosynthesis

Identifier: HISTSYN-PWY
Pathway class: L-histidine Biosynthesis
Expected taxonomic range: Fungi; Viridiplantae; Bacteria
References: PMID 16547652, 19486323

Summary:
The pathway in plants is essentially the same as that operating in microorganisms. However, there are a few noteworthy differences between the plant enzymes and the microbial enzymes: 1) the second and third steps are catalyzed by a single bifunctional enzyme in plants. 2) the fifth step, conversion of phosphoribulosylformimino-AICAR-phosphate (BBM III) to D-erythro-1-(imidazol-4-yl)-glycerol 3-phosphate (IGP) and 5-amino-1-(5-phospho-D-ribosyl)imidazole-4-carboxamide (AICAR), requires two catalytic functions, including the transfer of an amide from L-glutamine, and a cyclization reaction. In prokaryotes, these two catalytic activities are encoded by two genes whose proteins form a complex. In yeast and plants, this conversion is catalyzed by a bifunctional enzyme. 3) like the yeast enzyme but unlike the E. coli enzyme, the plant imidazoleglycerol-phosphate dehydratase is a monofunctional enzyme lacking the histidinol phosphatase activity. In all organisms operating the pathway, the enzyme catalyzing the first step is feedback-inhibited by L-histidine. In plants, the entire pathway is located inside the chloroplast. Plant histidine biosynthesis has been recently reviewed in [PMID 16547652]. The overall level of histidine present in Arabidopsis plants seems to be controlled by the activity of the first enzyme in the pathway because overexpression of either AtATP-PRT1 or AtATP-PRT2 increases the total free histidine content measured in the rosette leaves of Arabidopsis plants. Meanwhile, overexpression of seven downstream genes in the pathway fails to increase the histidine levels [PMID 19486323].
